TBCEL-TECTA (Homo sapiens): relations recorded in Comparative Toxicogenomics Database

TBCEL-TECTA is affected by bisphenol A [PMID 33376534].